angelica lactone
Homo sapiens, Comparative Toxicogenomics Database, MeSH C019257

Angelica lactone results in decreased activity of protein:
- PON1 (PMID 31209508)

Effects on cell and tissue processes:
- angelica lactone results in increased cellular response to DNA damage stimulus, in Hep G2 Cells (PMID 31209508)
